MNXR129778: reaction in the MetaNetX namespace

Reaction: (S)-2-Chloro-1-phenylethanol (MNXM165356) = H(+) (MNXM1) + (S)-styrene oxide (MNXM2034) + chloride (MNXM735978)
Mass and charge balanced.
Compounds:
- (S)-2-Chloro-1-phenylethanol (MNXM165356; sabiorkM:25441), C8H9ClO, charge 0, SMILES O[C@H](CCl)C1=CC=CC=C1
- H(+) (MNXM1; mnx:PROTON), H, charge 1, SMILES [H+]
- (S)-styrene oxide (MNXM2034; chebi:51014), C8H8O, charge 0, SMILES C1=CC=C([C@H]2CO2)C=C1
- chloride (MNXM735978; chebi:17996), Cl, charge -1, SMILES [Cl-]
EC numbers: 3.8.1

The same reaction in each source database:
- SABIO-RK 10503: (S)-2-Chloro-1-phenylethanol = HCl + Styrene oxide
